Pathway: N(7)-methylguanine-tRNA biosynthesis
Organism: Sphingopyxis alaskensis (strain DSM 13593 / LMG 18877 / RB2256) (Sphingomonas alaskensis)

Class: tRNA modification

Member: tRNA (guanine-N(7)-)-methyltransferase, gene trmB (Sala_3140), UniProt Q1GNC9, EC 2.1.1.33
  guanosine(46) in tRNA + S-adenosyl-L-methionine = N(7)-methylguanosine(46) in tRNA + S-adenosyl-L-homocysteine [RHEA:42708]
  Evidence for the pathway: by sequence model
